Pathway figure: VGF as a biomarker and therapeutic target in neurodegenerative and psychiatric diseases
Paper: VGF as a biomarker and therapeutic target in neurodegenerative and psychiatric diseases. James P Quinn, et al. Brain Commun. 2021;3(4):fcab261. PMC8578498, F2

Caption: Regulated processing and secretion of VGF and its resulting downstream effects on microglia and neurons. (A) Action potential-mediated VGF mRNA synthesis is triggered by different factors, including conventional cell depolarization, the antidepressant imipramine, exercise, EGF, IL-6, insulin, NGF, BDNF and NT3. (B) VGF is translated in the rough endoplasmic reticulum, where the signal peptide is removed to promote its sorting into the regulated secretory pathway. VGF promotes the biogenesis of immature LDCVs and targets itself into LDCVs in the Golgi apparatus. (C) Immature LDCVs containing VGF, PCs and other proteases are released from the Golgi apparatus and undergo homotypic fusion with other immature LDCVs. Inside the fused immature LDCVs, VGF is cleaved into a variety of active VGF-derived peptides by different proteases including PCs. (D) Anterograde axonal transport to the pre-synaptic terminal and local transport within the soma and to dendrites promotes condensation and maturation of LDCVs. (E) Mature LDCVs containing VGF and VGF-derived peptides undergo regulated secretion by exocytosis from the soma, dendrites, the axon and the pre-synaptic terminal. (F) VGF and VGF-derived peptides locally diffuse after regulated secretion where they bind to and activate different receptors on the soma, triggering action potentials and inducing VGF mRNA synthesis to rapidly replace VGF protein levels. (G) VGF and VGF-derived peptides, such as TLQP-62, diffuse across the synaptic cleft where they activate neuronal cell-surface receptors (). (H) VGF-derived peptides, such as TLQP-21 bind and activate microglial cell-surface receptors (). (I) Extracellular proteases cleave VGF and VGF-derived peptides, which reduces their active diffusion and is the only known mechanism for inhibiting their function. BDNF = brain-derived neurotrophic factor; EGF = epidermal growth factor; IL-6 = Interleukin-6; LDCV = large dense core vesicles; NGF = nerve growth factor; NT3 = neurotrophin-3; PC = prohormone convertase.
